Ortholog: putative membrane protein
KEGG ortholog K08987

Functional classification
  KEGG Orthology (KO) > Not Included in Pathway or Brite > Poorly characterized > General function prediction only

Cross-references
  COG: COG3759
